Kinetic measurements of one enzymatic reaction
Actinidia chinensis: 3-dehydroquinate synthase (EC 4.2.3.4), DHQS (U3KRF2). Source: Fluorinated substrates result in variable leakage of a reaction intermediate during catalysis by dehydroquinate synthase (PMID 21387027).
  forward direction; rate law Michaelis-Menten; recombinant; pH 6.8, 25 °C; Km((3R)-3-Fluoro-3-deoxy-D-arabino-heptulosonate 7-phosphate) 8.7e-06 ± 5e-07 M, kcat 0.3 ± 0.01 s^-1, concentration((3R)-3-Fluoro-3-deoxy-D-arabino-heptulosonate 7-phosphate) 4e-06 to 0.00016 M, concentration(unknown compound) 1.3e-07 M
Escherichia coli: 3-dehydroquinate synthase (EC 4.2.3.4), aroB (P07639). Source: Fluorinated substrates result in variable leakage of a reaction intermediate during catalysis by dehydroquinate synthase (PMID 21387027).
  forward direction; rate law Michaelis-Menten; recombinant; pH 6.8, 25 °C; concentration((3R)-3-Fluoro-3-deoxy-D-arabino-heptulosonate 7-phosphate) 2e-06 to 0.00016 M, kcat 2.5 ± 0.01 s^-1, concentration(unknown compound) 3.5e-08 M, Km((3R)-3-Fluoro-3-deoxy-D-arabino-heptulosonate 7-phosphate) 1.6e-06 ± 1e-07 M
Pyrococcus furiosus: 3-dehydroquinate synthase (EC 4.2.3.4), aroB (Q8U0A8). Source: Fluorinated substrates result in variable leakage of a reaction intermediate during catalysis by dehydroquinate synthase (PMID 21387027).
  forward direction; rate law Michaelis-Menten; recombinant; pH 6.7, 60 °C; concentration((3R)-3-Fluoro-3-deoxy-D-arabino-heptulosonate 7-phosphate) 4e-06 to 0.000241 M, concentration(unknown compound) 5.6e-08 M, kcat 3.3 ± 0.1 s^-1, Km((3R)-3-Fluoro-3-deoxy-D-arabino-heptulosonate 7-phosphate) 2e-06 ± 2e-07 M

Reaction: (3R)-3-Fluoro-3-deoxy-D-arabino-heptulosonate 7-phosphate <-> Phosphate + (6R)-6-Fluorodehydroquinate (SABIO-RK)